dTDP-L-mycarose (cpd08713) in ModelSEED biochemistry

formula C17H26N2O14P2, charge -2, mass 544.0

Formed in:
- NADPH + H+ + dTDP-3-methyl-4-oxo-2,6-dideoxy-L-glucose <=> NADP + dTDP-L-mycarose (rxn04298, EC 1.1.1.-)
Consumed in:
- dTDP-L-mycarose + Demethyllactenocin <=> H+ + dTDP + Demethylmacrocin (rxn04313, EC 2.4.1.-)